Pathway figure: Reaction Pathway Investigation
Paper: NHC-Catalyzed Reactions of Aryloxyacetaldehydes: A Domino Elimination/Conjugate Addition/Acylation Process for the Synthesis of Substituted Coumarins. Eric M. Phillips, et al. Org Lett. ;11(1):105-108. PMC2640423, S3
